A biochemical reaction

Equation
Agroclavine + NADP+ <=> 6,8-Dimethyl-6,7,8,9-tetradehydroergoline + NADPH + H+

Compounds
NADPH (C00005, C21H30N7O17P3)
NADP+ (C00006, C21H29N7O17P3)
H+ (C00080, H)
Agroclavine (C09023, C16H18N2)
6,8-Dimethyl-6,7,8,9-tetradehydroergoline (C20457, C16H17N2)

Substrate-product pairs
NADPH / NADP+ (RC00001)
Agroclavine / 6,8-Dimethyl-6,7,8,9-tetradehydroergoline (RC03091)

Pathways
Indole alkaloid biosynthesis (map00901)
Biosynthesis of secondary metabolites (map01110)

This reaction is agroclavine:NADP+ oxidoreductase.
KEGG reaction R10229

Enzymes
agroclavine dehydrogenase (EC 1.5.1.46)

Orthologs
agroclavine dehydrogenase (EASG, K21819)

Cross-references
RHEA: 34062
